A KEGG ortholog group

[Reactions catalysed]
- Succinyl-CoA + Acetoacetate <=> Succinate + Acetoacetyl-CoA (R00410)

[Pathways]
- Valine, leucine and isoleucine degradation (map00280)
- Butanoate metabolism (map00650)
- Metabolic pathways (map01100)

[Diseases]
- Succinyl CoA:3-oxoacid CoA transferase (SCOT) deficiency (H01121)

[Functional classification]
- Enzymes > 2. Transferases > 2.8  Transferring sulfur-containing groups > 2.8.3  CoA-transferases > 2.8.3.5  this ortholog

The ortholog described above: 3-oxoacid CoA-transferase
KEGG ortholog K01027
Symbol: OXCT
EC: 2.8.3.5

[Genes in model organisms]
- Homo sapiens (human): OXCT1, OXCT2
- Mus musculus (house mouse): Oxct2b, Oxct2a, Oxct1
- Drosophila melanogaster (fruit fly): SCOT
- Caenorhabditis elegans (nematode): C05C10.3
- Rattus norvegicus (rat): Oxct2a, Oxct2b, Oxct1
- Danio rerio (zebrafish): oxct1a, oxct1b

[Cross-references]
- GO: 0008260

[References]
- Kassovska-Bratinova S et al. Succinyl CoA: 3-oxoacid CoA transferase (SCOT): human cDNA cloning, human chromosomal mapping to 5p13, and mutation detection in a SCOT-deficient patient. Am J Hum Genet 59:519-28 (1996) PMID:8751852
- Bateman KS et al. Structure of the mammalian CoA transferase from pig heart. Biochemistry 41:14455-62 (2002) doi:10.1021/bi020568f
- Tanaka H et al. Cloning and characterization of a human orthologue of testis-specific succinyl CoA: 3-oxo acid CoA transferase (Scot-t) cDNA. Mol Hum Reprod 8:16-23 (2002) doi:10.1093/molehr/8.1.16
- Onishi M et al. Gene structure and evolution of testicular haploid germ cell-specific genes, Oxct2a and Oxct2b. Genomics 83:647-57 (2004) doi:10.1016/j.ygeno.2003.09.018
